MIR183 (microRNA 183)
Signalling relations curated in SPIKE. Organism: Homo sapiens.

- Downstream: MIR183 inhibits (-) FOXO1. Western blot [Myatt 2010, PMID 20028871]
- Downstream: MIR183 inhibits (-) EZR [Wang 2008, PMID 18840437]
- Downstream: MIR183 inhibits (-) BTRC by mrna stability [Elcheva 2009, PMID 19647520]